Orotidylic acid (cpd00810) in ModelSEED biochemistry

formula C10H10N2O11P, charge -3, mass 366.0; SMILES O=C([O-])c1cc(=O)[nH]c(=O)n1[C@@H]1O[C@H](COP(=O)([O-])[O-])[C@@H](O)[C@H]1O; InChIKey KYOBSHFOBAOFBF-XVFCMESISA-K

Synonyms: 2,6-dioxo-3-(5-O-phosphonato-beta-D-ribofuranosyl)-1,2,3,6-tetrahydropyrimidine-4-carboxylate; 6-carboxylato-5'-O-phosphonatouridine; Orotidine 5'-phosphate; Orotidine5-phosphate; orotidine 5'-phosphate; orotidine 5'-phosphate trianion; orotidine 5-phosphate; orotidine-5'-phosphate

KEGG C01103; MetaCyc OROTIDINE-5-PHOSPHATE; ChEBI 57538; BiGG orot5p

Consumed in:
- H+ + Orotidylic acid => CO2 + UMP (rxn00710, EC 4.1.1.23)
- PPi + Orotidylic acid <=> PRPP + Orotate (rxn01362, EC 2.4.2.10)